MFRP
Organism: Homo sapiens
Protein name: Membrane frizzled-related protein

Ligands in cell-cell communication lists:
1. C1QTNF5 (Complement C1q tumor necrosis factor-related protein 5): listed by Baccin 2019 (via LIANA), CellTalkDB, Cellinker (via LIANA), ConnectomeDB2025, LIANA consensus, LRdb, NicheNet v2, OmniPath ligrecextra, Ramilowski 2015, iTALK; inferred from the human pair; literature supported; PMID 21810984, 12944416, 24531000, 16600989, 17122143
2. PTN (Pleiotrophin): listed by ConnectomeDB2025, ICELLNET v2; PMID 36178190